PLEKHG1 (Homo sapiens): relations recorded in Comparative Toxicogenomics Database
This database curates links between chemicals and genes. Its gene-to-gene pairs are inferred by rule, often only because both genes are linked to the same chemical, so the cited papers may not show a direct effect.

PLEKHG1 has its expression controlled by NOG [PMID 27188386].
PLEKHG1 is affected by (-)-demecolcine [PMID 23649840]; Aflatoxin B2 alpha [PMID 30157460]; Arsenic [PMID 32525701]; Arsenic Trioxide [PMID 20458559]; CGP 52608 [PMID 28238834]; Lactic Acid [PMID 30851411]; Vincristine [PMID 23649840]; aflatoxin B1 [PMID 27153756, 30157460]; benzo[a]pyrene [PMID 27901495, 30157460]; benzo[e]pyrene [PMID 30157460]; cisplatin [PMID 27392435]; cyclosporin A [PMID 20106945]; cylindrospermopsin [PMID 24921660]; dorsomorphin [PMID 27188386]; entinostat [PMID 26272509, 27188386]; formaldehyde [PMID 23649840]; methapyrilene [PMID 30157460]; methylmercury chloride [PMID 23179753, 28001369]; paracetamol [PMID 29067470]; phenylmercury acetate [PMID 26272509, 27188386]; protein kinase inhibitor [PMID 28003376]; sodium arsenite [PMID 34032870]; sodium dodecyl sulfate [PMID 31734321]; sunitinib [PMID 31533062]; temozolomide [PMID 31758290].
PLEKHG1 is affected by valproic acid [PMID 23179753, 25979313, 27188386, 29154799].
PLEKHG1 is in a complex with RORA.